breast ductal carcinoma
Homo sapiens, PhosphoSitePlus disease-associated sites

Proteins with increased modification (4):
- AR (androgen receptor): S516-p increased (improved cancer-specifc survival in ductal breast cancer); PMID 28415597
- CASP8 (caspase 8): S387-p increased; PMID 20937773
- MAPK1 (mitogen-activated protein kinase 1): Y187-p increased (improved cancer-specifc survival in ductal breast cancer); T185-p increased (improved cancer-specifc survival in ductal breast cancer); PMID 28415597
- MAPK3 (mitogen-activated protein kinase 3): T202-p increased (improved cancer-specifc survival in ductal breast cancer); Y204-p increased (improved cancer-specifc survival in ductal breast cancer); PMID 28415597

Proteins with decreased modification (1):
- EEF1A1 (eukaryotic translation elongation factor 1 alpha 1): S300-p decreased; PMID 20832312
